# DCS complex (PTBP1, PTBP2, HNRPH1, HNRPF)

Organism: Homo sapiens
Source: CORUM
Purification: affinity chromatography technology; coimmunoprecipitation; ion exchange chromatography
Reference: PMID 11003644

Subunits (4):
- PTBP1 (polypyrimidine tract binding protein 1): Polypyrimidine tract-binding protein 1
- PTBP2 (polypyrimidine tract binding protein 2): Polypyrimidine tract-binding protein 2
- HNRNPF (heterogeneous nuclear ribonucleoprotein F): Heterogeneous nuclear ribonucleoprotein F
- HNRNPH1 (heterogeneous nuclear ribonucleoprotein H1): Heterogeneous nuclear ribonucleoprotein H

Functions: RNA binding; nucleus; regulation of RNA splicing; regulation of mRNA splicing, via spliceosome
